Pathway figure: PD-1/PD-L1 immune checkpoint in NSCLC
Paper: Epidermal Growth Factor Receptor (EGFR) Pathway, Yes-Associated Protein (YAP) and the Regulation of Programmed Death-Ligand 1 (PD-L1) in Non-Small Cell Lung Cancer (NSCLC). Ping-Chih Hsu, et al. Int J Mol Sci. 2019 Aug;20(15):3821. PMC6695603, Figure 2
Possible Homo sapiens genes, matched automatically to the figure's text: TRA, PDCD1, CD274, TRD, TRB, TRG

Caption: PD-1/PD-L1 immune checkpoint in NSCLC. In NSCLC cells, the binding of PD-1 and PD-L1 promotes T-cell tolerance and escape from host immunity. Immunotherapy targeting the PD-1/PD-L1 immune checkpoints has used to treat metastatic NSCLC. Pembrolizumab, nivolumab and cemiplimab are anti-PD-1 inhibitors, and atezolizumab, durvalumab and avelumab are anti-PD-L1 inhibitors.
